Pathway figure: Common signaling pathways of epithelial-to-mesenchymal transition based on Albrecht et al
Paper: Role of Cadherins in Cancer—A Review. Ilona Kaszak, et al. Int J Mol Sci. 2020 Oct;21(20):7624. PMC7589192, F2
Automatic matches of the figure's words to Homo sapiens gene names (unchecked): CAD, CAT, RHO
Automatic matches of the figure's words to Mus musculus gene names (unchecked): Cad, Cat, Rho, Apk

Caption: Common signaling pathways of epithelial-to-mesenchymal transition based on Albrecht et al. []. Snail and Slug regulate “cadherin switch” by downregulating E-cadherin (E-cad) and inducing the expression of mesenchymal neuronal-cadherin (N-cad). Signaling pathways such as Wnt and TGF-β activate SNAIL and SLUG. N-cad stimulates cell proliferation through mitogen activated protein kinase (MAPK) pathways. The loss of E-cad can also result in the mislocalization of α-catenin and p120 catenin, which leads to the activation of MAPK pathways. Somatic mutations of E-cad leading to its downregulation disrupt normal signaling to Rho GTPases (Rac1 and RhoA), which leads to tumor cell migration and invasion. Upregulated placental-cadherin (P-cad) induces the insulin-like growth factor 1 receptor (IGF-1R) signaling pathway, which also leads to Rho GTPase signaling that promotes migration and invasion.
